A lipid-related gene of Danio rerio (LIPID MAPS Proteome Database).

Function: Receptor for retinoic acid. Retinoic acid receptors bind as heterodimers to their target response elements in response to their ligands, all-trans or 9-cis retinoic acid, and regulate gene expression in various biological processes. The rar/rxr heterodimers bind to the retinoic acid response elements (RARE) composed of tandem 5'-AGGTCA-3' sites known as DR1-DR5. The high affinity ligand for rxrs is 9-cis retinoic acid (By similarity). {ECO:0000250}.
Similarity: Belongs to the nuclear hormone receptor family. NR2 subfamily. {ECO:0000305}.
Similarity: Contains 1 nuclear receptor DNA-binding domain. {ECO:0000255 PROSITE-ProRule:PRU00407}.
Subcellular Location: Nucleus {ECO:0000255 PROSITE- ProRule:PRU00407}.
Subunit: Homodimer (By similarity). Heterodimer; with a rar molecule (By similarity). Binds DNA preferentially as a rar/rxr heterodimer (By similarity). Heterodimerizes with rarga. {ECO:0000250}.
Tissue Specificity: Uniformly expressed from the blastula to mid- gastrula stages. In late gastrula stages, there is specific expression in the presumptive hindbrain and spinal cord. At 16 hours post-fertilization (hpf), expressed in the hindbrain from rhombomere 7/8 to the anterior spinal cord; this expression continues until 42 hpf. At 24 hpf, also expressed in the lateral plate mesoderm flanking rhombomere 6 and in the cranial neural crest, but not in the migrating crest. At 26 hpf, also expressed in retina. At 48 hpf, strong retinal expression. {ECO:0000269 PubMed:17195188, ECO:0000269 PubMed:7565671}.
KEGG pathways: Adipocytokine signaling pathway; PPAR signaling pathway
GO function: 9-cis retinoic acid receptor activity (IDA); sequence-specific DNA binding (IEA); sequence-specific DNA binding transcription factor activity (IDA); steroid hormone receptor activity (IEA); zinc ion binding (IEA)
GO process: positive regulation of transcription, DNA-templated (IDA); positive regulation of transcription from RNA polymerase II promoter (IDA); retinoic acid receptor signaling pathway (IDA)
GO component: nucleus (IEA)
Domains: Nuclear hormone receptor, ligand-binding; Nuclear hormone receptor, ligand-binding, core; Nuclear/hormone receptor activator site AF-1; Retinoid X receptor/HNF4; Steroid hormone receptor; Zinc finger, NHR/GATA-type; Zinc finger, nuclear hormone receptor-type

This is rxrga, retinoid x receptor, gamma a (Danio rerio).